RHEA:18097: tetrahydroxypteridine cycloisomerase

Enzyme classification: EC 5.5.1.3, tetrahydroxypteridine cycloisomerase
Equation: pteridine-2,4,6,7-tetrol = xanthine-8-carboxylate + H(+)
Left side:
- pteridine-2,4,6,7-tetrol: CHEBI:17410; formula C6H4N4O4, charge 0; SMILES Oc1nc(O)c2nc(O)c(O)nc2n1
Right side:
- xanthine-8-carboxylate: CHEBI:16806; formula C6H3N4O4, charge -1; SMILES O=C([O-])c1nc2[nH]c(=O)[nH]c(=O)c2[nH]1
- H(+) [hydron]: CHEBI:15378; formula H, charge 1; SMILES [H+]
Reaction SMILES (left to right): OC1=NC2=C(N=C(O)C(O)=N2)C(O)=N1>>O=C1NC(=O)C2=C(N=C(C(=O)[O-])N2)N1.[H+]
Status: approved, chemically balanced.
Gene Ontology function: GO:0050329 tetrahydroxypteridine cycloisomerase activity
Cross-references: MetaCyc TETRAHYDROXYPTERIDINE-CYCLOISOMERASE-RXN; KEGG R04154

Literature: PMID:14247682
